A KEGG ortholog group

Reactions catalysed
tRNA containing 6-isopentenyladenosine + Sulfur donor + 2 S-Adenosyl-L-methionine <=> 2-Methylthio-N6-dimethylallyladenine in tRNA + S-Adenosyl-L-homocysteine + L-Methionine + 5'-Deoxyadenosine (R10645)
tRNA containing 6-isopentenyladenosine + Sulfur donor + S-Adenosyl-L-methionine <=> 2-Thio-N6-dimethylallyladenine in tRNA + L-Methionine + 5'-Deoxyadenosine (R10646)
2-Thio-N6-dimethylallyladenine in tRNA + S-Adenosyl-L-methionine <=> 2-Methylthio-N6-dimethylallyladenine in tRNA + S-Adenosyl-L-homocysteine (R10647)

Functional classification
KEGG Orthology (KO) > Brite Hierarchies > Protein families: genetic information processing > Transfer RNA biogenesis
Enzymes > 2. Transferases > 2.8  Transferring sulfur-containing groups > 2.8.4  Transferring alkylthio groups > 2.8.4.3  this ortholog
Transfer RNA biogenesis > Prokaryotic type > tRNA modification factors > Methylthiotransferases

Name of this ortholog: tRNA-2-methylthio-N6-dimethylallyladenosine synthase
KEGG ortholog K06168
Symbol: CDK5RAP1, miaB
EC: 2.8.4.3

Genes in model organisms
Homo sapiens (human): CDK5RAP1
Drosophila melanogaster (fruit fly): CG6345
Arabidopsis thaliana (thale cress): AT4G36390
Escherichia coli K-12 MG1655: miaB
Bacillus subtilis subsp. subtilis 168: ymcB
Rattus norvegicus (rat): Cdk5rap1
Oryza sativa japonica (Japanese rice): OsJ_34478
Mycobacterium tuberculosis H37Rv: Rv2733c
Pseudomonas aeruginosa PAO1: PA3980
Synechocystis sp. PCC 6803: sll0996

Cross-references
COG: COG0621

References
Hernandez HL et al. MiaB, a bifunctional radical-S-adenosylmethionine enzyme involved in the thiolation and methylation of tRNA, contains two essential [4Fe-4S] clusters. Biochemistry 46:5140-7 (2007) PMID:17407324
Esberg B et al. Identification of the miaB gene, involved in methylthiolation of isopentenylated A37 derivatives in the tRNA of Salmonella typhimurium and Escherichia coli. J Bacteriol 181:7256-65 (1999) PMID:10572129
